# Caveolar macromolecular signaling complex
Organism: Mus musculus
Source: CORUM 5.0

Subunits:
1. Adcy8
2. Adrb2
3. Cacna1c
4. Cav3
5. Gnas
6. Ppp2r1a
7. Prkar2b